serotonin and melatonin biosynthesis

Organism: Mus musculus
Source: MouseCyc (gene list; steps from MetaCyc)

Identifier: PWY-6030
Pathway class: Hormone, Neurotransmitter, and Signaling Molecule Biosynthesis
Expected taxonomic range: Viridiplantae; Metazoa
References: PMID 18516223, 19630576, 11592814, 9468332, 10333495, 11113566, 3941912, 20586889, 9238858, 7899493, 1680529, 16615082, 20478436, 8128228, 11821057, 21517957, 1540578, 2762302, 10727395, 9674691, 12379098, 21852350

Summary (from the reference record of this pathway):
Background

Serotonin and melatonin are both derived from the amino acid L-tryptophan. Serotonin is a monoamine neurotransmitter found in the CNS and gut. In the CNS, it is causally involved in the regulation of mood, sleep, appetite, memory and learning [PMID 16615082]. Modulation of serotonin at synapses is the modus operandi of several classes of antidepressants. Serotonin in the periphery is expressed in the enterochromaffin cells of the gastrointestinal tract and regulates gut motility. Released from the enterochromaffin cells, it is taken up by platelets and plays a role in primary homeostasis and cell mediated immune responses [PMID 19630576]. Circulating serotonin derived from peripheral tissues is primarily metabolized in the liver to 5-hydroxyindole acetate, which is excreted in the urine, see serotonin degradation.

Melatonin is a hormone regulating a number of different physiological functions including sleep induction, circadian rhythm, oxidative stress and immune response [PMID 9674691]. It is synthesized nocturnally in the pineal gland [PMID 20478436].

About this Pathway

The biosynthesis of serotonin and melatonin utilize some common reactions starting from L-tryptophan. Tryptophan hydroxylase catalyzes the rate-limiting step of serotonin biosynthesis, the oxidation of L-tryptophan to 5-hydroxy-L-tryptophan [PMID 12379098]. The reaction, which occurs in the presence of molecular oxygen, requires tetrahydrobiopterin as a cofactor. Aromatic L-amino-acid decarboxylase is a pyridoxal 5-phosphate (PLP)-dependent enzyme that catalyzes the decarboxylation of 5-hydroxy-L-tryptophan to the indoleamine serotonin [PMID 1540578].

Serotonin N-acetyltransferase catalyzes the N-acetylation of serotonin to N-acetylserotonin, the rate-limiting step in melatonin synthesis. It is this enzyme which controls the circadian rhythm of melatonin production by the pineal gland. In all vertebrates, enzyme activity is highest at night time and activity decreases very rapidly upon exposure to light [PMID 9238858]. Rhythms in the mammalian pineal gland are set by afferent information derived from the endogenous clock in the hypothalamic suprachiasmatic nucleus (SCN).

Acetylserotonin O-methyltransferase is the last enzyme of the melatonin biosynthesis pathway, catalyzing the transfer of a methyl group from S-adenosyl-L-methionine onto N-acetyl-serotonin, to produce melatonin.

Melatonin levels are under strong genetic influence and have heterogeneous expression among individuals [PMID 21517957]. Abnormal melatonin synthesis has been reported as a risk factor for a variety of medical conditions, such as diabetes and psychiatric disorders [PMID 18516223].

Reaction steps:
1. (6R)-L-erythro-5,6,7,8-tetrahydrobiopterin + L-tryptophan + dioxygen => 5-hydroxy-L-tryptophan + 4a-hydroxy-L-erythro-5,6,7,8-tetrahydrobiopterin (EC 1.14.16.4; TRYPTOPHAN-5-MONOOXYGENASE-RXN)
2. 5-hydroxy-L-tryptophan + H+ => serotonin + CO2 (EC 4.1.1.28; RXN3DJ-170)
3. acetyl-CoA + serotonin => H+ + coenzyme A + N-acetyl-serotonin (EC 2.3.1.87; RXN3DJ-35528)
4. S-adenosyl-L-methionine + N-acetyl-serotonin => H+ + S-adenosyl-L-homocysteine + melatonin (EC 2.1.1.4; ACETYLSEROTONIN-O-METHYLTRANSFERASE-RXN)

Genes (5): Asmt, Aanat, Ddc, Tph1, Tph2
